SynGO synapse annotation of Syt1
GO-CAM causal activity model. Organism: Rattus norvegicus.
Rationale: In this paper, the authors raise two monoclonal antibodies against a protein of 65 000 Da molecular weight (p65 or synaptotagmin-1), which specifically label synaptic vesicle membranes in nerve terminals and are used for immunoisolation of vesicular structures with characteristics of SVs from brain homogenates. The paper represents the first report on synaptotagmin-1 identified in a screen for antibodies against SV proteins. 5/2/2018 Pim - Based on the known transmembrane topology of the protein, the "integral component of ... membrane" term was chosen.. Experimental description: Rat brain synaptic membranes were prepared by the procedure of Jones and Matus
Gene products: Syt1

Annotated activities:
1. activity of Syt1 [PMID 7298720]
   occurs in: synaptic vesicle membrane (part of cerebellum) [PMID 7298720]

2. activity of Syt1 [PMID 7298720]
   occurs in: synaptic vesicle membrane (part of hippocampal mossy fiber to CA3 synapse) [PMID 7298720]